Organism: Homo sapiens

Regulation collected from pathway and interaction resources:
- E2F1 (Transcription factor E2F1) activates [this gene product] [ACSN, BioGRID, HINT, HPRD; PMID 16741925, 15517862, 10597240]
- CDK5 (Cyclin-dependent kinase 5) acts on [this gene product] [HPRD, PhosphoPoint; PMID 12972605]
- Signalling regulators without a cited paper, each activates [this gene product]: MAPK3 [Wang]
- E2F1 (Transcription factor E2F1) induces transcription of [this gene product] [ExTRI, NTNU.Curated, PAZAR, Pavlidis2021, ReMap, TFactS, DoRothEA confidence B; PMID 16741925]
- IRF3 (Interferon regulatory factor 3) represses transcription of [this gene product] [TFactS, TRRUST, DoRothEA confidence A; PMID 21062477]
- Binding partners, no direction known: EIF2AK2 [HINT, InnateDB; PMID 21903422, 32707033]; RB1 [HPRD, MPPI, SPIKE; PMID 7592647]; YBX1 [HINT, HPRD, MPPI; PMID 10082537, 10318844, 11751932, 25497084]

Intercellular roles and location: intracellular

Target: PURA
Identifier: Q00577
Protein name: Transcriptional activator protein Pur-alpha